Reaction: 4-Fluorophenyl phosphate (MNXM166366) + H2O (WATER) = 4-fluorophenol (MNXM37453) + phosphate (MNXM9)
Not balanced or not checked.
Compounds:
- 4-Fluorophenyl phosphate (MNXM166366; sabiorkM:23009)
- H2O (WATER; mnx:WATER), H2O, charge 0, SMILES [H]O[H]
- 4-fluorophenol (MNXM37453; chebi:42533), C6H5FO, charge 0, SMILES OC1=CC=C(F)C=C1
- phosphate (MNXM9; chebi:43474), HO4P, charge -2, SMILES [H]OP(=O)([O-])[O-]

The same reaction in each source database:
- SABIO-RK: H2O + 4-Fluorophenyl phosphate = Phosphate + p-Fluorophenol

Names: protein-tyrosine-phosphatase
EC numbers: 3.1.3.48 (protein-tyrosine-phosphatase)
Source identifiers: SABIO-RK 7963
MetaNetX MNXR133585
